A pathway in Bacillus subtilis.

How the pathway is wired:
- phrE inhibits rapE
- rapE inhibits spo0A
- spo0A leads to phrE
- rapA inhibits spo0A
- spo0A inhibits rapA
- spo0A inhibits phrA
- phrA inhibits rapA

Members (5): rapA, rapE, phrE, phrA, spo0A

This is the pathway: Response regulator aspartate phosphatase interactions
Bacillus subtilis pathway, WikiPathways WP1466
Classified as: aspartic acid/aspartate metabolic pathway